Organism: Mus musculus
Source: PhosphoSitePlus kinase-substrate dataset
Notation: residue and position, then seven residues on each side, with modifiable residues in lower case

Substrates (1):
- Traf6 (TNF receptor-associated factor 6): T494 LEALRQGtFIKDDTL (in vivo); T471 LLAFQRPtIPRNPKG (in vivo); T494 LEALRQGtFIKDDTL (in vitro, human kinase); T471 LLAFQRPtIPRNPKG (in vitro, human kinase)

Kinase: Stk26 (serine/threonine kinase 26)
